Pathway figure: Reduction of In-Stent Restenosis Risk on Nickel-Free Stainless Steel by Regulating Cell Apoptosis and Cell Cycle
Paper: Reduction of In-Stent Restenosis Risk on Nickel-Free Stainless Steel by Regulating Cell Apoptosis and Cell Cycle. Liming Li, et al. PLoS One. 2013;8(4):e62193. PMC3637440, F8
Possible Homo sapiens genes, matched automatically to the figure's text: TNFRSF10C, FADD, TNFRSF10B, FAS, TNFRSF10A, TNFRSF10D, TNFRSF1A, TNFRSF1B, BID, APAF1

Caption: The proposed model shows that 316L SS and HNNF SS cause cell apoptosis through extrinsic apoptosis pathway by the ligation of Fas ligand to Fas receptor activating caspase-8 and caspase-3, whereas HNNF SS reduces the activation of caspase-8 and caspase-3 compared with 316L SS.
